Organism: Bos taurus
Type: enzyme
General function: Involved in magnesium ion binding
Specific function: Mediates Mg(2+) transport.

Associated metabolites:
Magnesium

Protein: Membrane magnesium transporter 1 (gene MMGT1, UniProt Q32LC4, BMDBP01604)